Galactosamine (part 1 of 3)
Mus musculus, Comparative Toxicogenomics Database, MeSH D005688

Galactosamine results in increased activity of protein:
- Habp2 (PMID 11510480)
- Nfe2l2 (PMID 30114225)
- Ppara (PMID 30203046)

Galactosamine results in increased expression of mRNA:
- Il18 (PMID 20102673)
- Ppara (PMID 25689681)

Galactosamine results in increased expression of protein:
- Il18 (PMID 20102673)

Galactosamine results in decreased activity of protein:
- Stat5b (PMID 30114225)

Interactions in context:
- 2-(4-morpholinyl)-8-phenyl-4H-1-benzopyran-4-one affects the reaction [GDF11 protein affects the reaction [[lipopolysaccharide, E coli O55-B5 co-treated with Galactosamine] results in increased phosphorylation of AKT1 protein]] (PMID 37934488)
- GDF11 protein affects the reaction [[lipopolysaccharide, E coli O55-B5 co-treated with Galactosamine] results in increased phosphorylation of AKT1 protein] (PMID 37934488)
- [lipopolysaccharide, E coli O55-B5 co-treated with Galactosamine] results in increased phosphorylation of AKT1 protein (PMID 37934488)
- [Galactosamine co-treated with Lipopolysaccharides] promotes the reaction [idelalisib results in increased expression of ALT protein] (PMID 31445927)
- [Galactosamine co-treated with Lipopolysaccharides] promotes the reaction [Miransertib results in increased expression of ALT protein] (PMID 31445927)
- 2-(4-morpholinyl)-8-phenyl-4H-1-benzopyran-4-one affects the reaction [GDF11 protein affects the reaction [[Galactosamine co-treated with lipopolysaccharide, E coli O55-B5] affects the cleavage of BAX protein]] (PMID 37934488)
- baicalein inhibits the reaction [[Lipopolysaccharides co-treated with Galactosamine] results in increased expression of BAX protein modified form] (PMID 20850421)
- [Galactosamine co-treated with lipopolysaccharide, E coli O55-B5] affects the expression of BAX protein (PMID 37934488)
- [Galactosamine co-treated with Lipopolysaccharides] results in increased expression of BAX protein (PMID 20558151)
- GDF11 protein affects the reaction [[Galactosamine co-treated with lipopolysaccharide, E coli O55-B5] affects the expression of BAX protein] (PMID 37934488)
- gentiopicroside inhibits the reaction [[Galactosamine co-treated with Lipopolysaccharides] results in increased expression of BAX protein] (PMID 20558151)
- [Lipopolysaccharides co-treated with Galactosamine] results in increased expression of BAX protein modified form (PMID 20850421)
- Silymarin inhibits the reaction [[Lipopolysaccharides co-treated with Galactosamine] results in increased expression of BAX protein modified form] (PMID 20850421)
- 2-(4-morpholinyl)-8-phenyl-4H-1-benzopyran-4-one affects the reaction [GDF11 protein affects the reaction [[Galactosamine co-treated with lipopolysaccharide, E coli O55-B5] affects the cleavage of BCL2 protein]] (PMID 37934488)
- baicalein inhibits the reaction [[Lipopolysaccharides co-treated with Galactosamine] results in decreased expression of BCL2 protein modified form] (PMID 20850421)
- [Galactosamine co-treated with lipopolysaccharide, E coli O55-B5] affects the expression of BCL2 protein (PMID 37934488)
- [Galactosamine co-treated with Lipopolysaccharides] results in decreased expression of BCL2 protein (PMID 20558151)
- GDF11 protein affects the reaction [[Galactosamine co-treated with lipopolysaccharide, E coli O55-B5] affects the expression of BCL2 protein] (PMID 37934488)
- gentiopicroside inhibits the reaction [[Galactosamine co-treated with Lipopolysaccharides] results in decreased expression of BCL2 protein] (PMID 20558151)
- [Lipopolysaccharides co-treated with Galactosamine] results in decreased expression of BCL2 protein modified form (PMID 20850421)
- Silymarin inhibits the reaction [[Lipopolysaccharides co-treated with Galactosamine] results in decreased expression of BCL2 protein modified form] (PMID 20850421)
- [Lipopolysaccharides co-treated with Galactosamine] results in increased activity of CASP1 protein (PMID 32453893)
- S-allylcysteine inhibits the reaction [[Lipopolysaccharides co-treated with Galactosamine] results in increased activity of CASP1 protein] (PMID 32453893)
- 2-(4-morpholinyl)-8-phenyl-4H-1-benzopyran-4-one affects the reaction [GDF11 protein affects the reaction [[Galactosamine co-treated with lipopolysaccharide, E coli O55-B5] affects the cleavage of CASP3 protein]] (PMID 37934488)
- 3-Hydroxybutyric Acid promotes the reaction [[lipopolysaccharide, E coli O55-B5 co-treated with Galactosamine] results in increased expression of CASP3 protein] (PMID 31332890)
- baicalein inhibits the reaction [[Lipopolysaccharides co-treated with Galactosamine] results in increased expression of CASP3 protein modified form] (PMID 20850421)
- beraprost inhibits the reaction [[Galactosamine co-treated with lipopolysaccharide, E coli O55-B5] results in increased cleavage of CASP3 protein] (PMID 28887131)
- Biliverdine inhibits the reaction [[Lipopolysaccharides co-treated with Galactosamine] results in increased activity of CASP3 protein] (PMID 15486963)
- cobaltiprotoporphyrin inhibits the reaction [[Lipopolysaccharides co-treated with Galactosamine] results in increased activity of CASP3 protein] (PMID 14512878)
- cobaltiprotoporphyrin inhibits the reaction [TNF protein promotes the reaction [Galactosamine results in increased activity of CASP3 protein]] (PMID 14512878)
- Dithiothreitol inhibits the reaction [Nitric Oxide Donors inhibits the reaction [[TNF protein co-treated with Galactosamine] results in increased activity of CASP3 protein]] (PMID 9388267)
- [Galactosamine co-treated with Endotoxins] results in increased activity of CASP3 protein (PMID 22023962)
- [Galactosamine co-treated with lipopolysaccharide, E coli O55-B5] affects the cleavage of CASP3 protein (PMID 37934488)
- [Galactosamine co-treated with lipopolysaccharide, E coli O55-B5] results in increased cleavage of CASP3 protein (PMID 28887131)
- [Galactosamine co-treated with Lipopolysaccharides] results in increased activity of CASP3 protein (PMID 17602819, 21146893)
- [Galactosamine co-treated with Lipopolysaccharides] results in increased cleavage of and results in increased activity of CASP3 protein (PMID 20558151)
- [[Galactosamine co-treated with Lipopolysaccharides] results in increased cleavage of and results in increased activity of CASP3 protein] which results in increased cleavage of PARP1 protein (PMID 20558151)
- [Galactosamine co-treated with Lipopolysaccharides] results in increased expression of CASP3 protein modified form (PMID 20558151)
- GDF11 protein affects the reaction [[Galactosamine co-treated with lipopolysaccharide, E coli O55-B5] affects the cleavage of CASP3 protein] (PMID 37934488)
- gentiopicroside inhibits the reaction [[Galactosamine co-treated with Lipopolysaccharides] results in increased cleavage of and results in increased activity of CASP3 protein] (PMID 20558151)
- gentiopicroside inhibits the reaction [[[Galactosamine co-treated with Lipopolysaccharides] results in increased cleavage of and results in increased activity of CASP3 protein] which results in increased cleavage of PARP1 protein] (PMID 20558151)
- gentiopicroside inhibits the reaction [[Galactosamine co-treated with Lipopolysaccharides] results in increased expression of CASP3 protein modified form] (PMID 20558151)
- [lipopolysaccharide, E coli O55-B5 co-treated with Galactosamine] results in increased activity of CASP3 protein (PMID 24830863, 31332890)
- [Lipopolysaccharides co-treated with Galactosamine] results in increased activity of CASP3 protein (PMID 14512878, 15486963, 32453893)
- [Lipopolysaccharides co-treated with Galactosamine] results in increased expression of CASP3 protein modified form (PMID 20850421)
- Melatonin inhibits the reaction [[Galactosamine co-treated with Lipopolysaccharides] results in increased activity of CASP3 protein] (PMID 17602819)
- [Methylene Chloride co-treated with Biliverdine] inhibits the reaction [[Lipopolysaccharides co-treated with Galactosamine] results in increased activity of CASP3 protein] (PMID 15486963)
- Methylene Chloride inhibits the reaction [[Lipopolysaccharides co-treated with Galactosamine] results in increased activity of CASP3 protein] (PMID 15486963)
- [Nitric Oxide Donors results in increased abundance of Nitric Oxide] inhibits the reaction [[TNF protein co-treated with Galactosamine] results in increased activity of CASP3 protein] (PMID 9388267)
- ONO 1301 inhibits the reaction [[Galactosamine co-treated with lipopolysaccharide, E coli O55-B5] results in increased cleavage of CASP3 protein] (PMID 28887131)
- Rotenone inhibits the reaction [[lipopolysaccharide, E coli O55-B5 co-treated with Galactosamine] results in increased activity of CASP3 protein] (PMID 24830863)
- S-allylcysteine inhibits the reaction [[Lipopolysaccharides co-treated with Galactosamine] results in increased activity of CASP3 protein] (PMID 32453893)
- Silymarin inhibits the reaction [[Lipopolysaccharides co-treated with Galactosamine] results in increased expression of CASP3 protein modified form] (PMID 20850421)
- [TNF protein co-treated with Galactosamine] results in increased activity of CASP3 protein (PMID 9388267)
- TNF protein promotes the reaction [Galactosamine results in increased activity of CASP3 protein] (PMID 14512878)
- Ursodeoxycholic Acid analog inhibits the reaction [[Galactosamine co-treated with Lipopolysaccharides] results in increased activity of CASP3 protein] (PMID 21146893)
- [Galactosamine co-treated with Lipopolysaccharides] results in increased activity of CASP7 protein (PMID 21146893)
- Ursodeoxycholic Acid analog inhibits the reaction [[Galactosamine co-treated with Lipopolysaccharides] results in increased activity of CASP7 protein] (PMID 21146893)
- 3-Hydroxybutyric Acid promotes the reaction [[lipopolysaccharide, E coli O55-B5 co-treated with Galactosamine] results in increased expression of CASP8 protein] (PMID 31332890)
- baicalein inhibits the reaction [[Lipopolysaccharides co-treated with Galactosamine] results in increased expression of CASP8 protein modified form] (PMID 20850421)
- [Galactosamine co-treated with Lipopolysaccharides] results in increased activity of CASP8 protein (PMID 21146893)
- [Galactosamine co-treated with Lipopolysaccharides] results in increased cleavage of and results in increased activity of CASP8 protein (PMID 20558151)
- [Galactosamine co-treated with Lipopolysaccharides] results in increased expression of CASP8 protein modified form (PMID 20558151)
- gentiopicroside inhibits the reaction [[Galactosamine co-treated with Lipopolysaccharides] results in increased cleavage of and results in increased activity of CASP8 protein] (PMID 20558151)
- gentiopicroside inhibits the reaction [[Galactosamine co-treated with Lipopolysaccharides] results in increased expression of CASP8 protein modified form] (PMID 20558151)
- [lipopolysaccharide, E coli O55-B5 co-treated with Galactosamine] results in increased activity of CASP8 protein (PMID 24830863, 31332890)
- [Lipopolysaccharides co-treated with Galactosamine] results in increased expression of CASP8 protein modified form (PMID 20850421)
- Rotenone inhibits the reaction [[lipopolysaccharide, E coli O55-B5 co-treated with Galactosamine] results in increased activity of CASP8 protein] (PMID 24830863)
- Silymarin inhibits the reaction [[Lipopolysaccharides co-treated with Galactosamine] results in increased expression of CASP8 protein modified form] (PMID 20850421)
- Ursodeoxycholic Acid analog inhibits the reaction [[Galactosamine co-treated with Lipopolysaccharides] results in increased activity of CASP8 protein] (PMID 21146893)
- 3-Hydroxybutyric Acid promotes the reaction [[lipopolysaccharide, E coli O55-B5 co-treated with Galactosamine] results in increased expression of CASP9 protein] (PMID 31332890)
- [Galactosamine co-treated with Lipopolysaccharides] results in increased cleavage of and results in increased activity of CASP9 protein (PMID 20558151)
- [Galactosamine co-treated with Lipopolysaccharides] results in increased expression of CASP9 protein modified form (PMID 20558151)
- gentiopicroside inhibits the reaction [[Galactosamine co-treated with Lipopolysaccharides] results in increased cleavage of and results in increased activity of CASP9 protein] (PMID 20558151)
- gentiopicroside inhibits the reaction [[Galactosamine co-treated with Lipopolysaccharides] results in increased expression of CASP9 protein modified form] (PMID 20558151)
- [lipopolysaccharide, E coli O55-B5 co-treated with Galactosamine] results in increased activity of CASP9 protein (PMID 24830863, 31332890)
- Rotenone inhibits the reaction [[lipopolysaccharide, E coli O55-B5 co-treated with Galactosamine] results in increased activity of CASP9 protein] (PMID 24830863)
- 6-methyl-2-(phenylethynyl)pyridine inhibits the reaction [[Lipopolysaccharides co-treated with Galactosamine] results in decreased activity of CAT protein] (PMID 19153979)
- 8-oxoberberine inhibits the reaction [[Lipopolysaccharides co-treated with Galactosamine] results in decreased expression of CAT protein] (PMID 35691465)
- Berberine inhibits the reaction [[Lipopolysaccharides co-treated with Galactosamine] results in decreased expression of CAT protein] (PMID 35691465)
- Caffeine inhibits the reaction [[Galactosamine co-treated with Lipopolysaccharides] results in decreased activity of CAT protein] (PMID 22154906)
- [Galactosamine co-treated with Lipopolysaccharides] results in decreased activity of CAT protein (PMID 22154906)
- Hemin inhibits the reaction [[Lipopolysaccharides co-treated with Galactosamine] results in decreased expression of CAT protein] (PMID 35691465)
- [Lipopolysaccharides co-treated with Galactosamine] results in decreased activity of CAT protein (PMID 19153979, 32453893)
- [Lipopolysaccharides co-treated with Galactosamine] results in decreased expression of CAT protein (PMID 30236599, 35691465)
- Oligopeptides inhibits the reaction [[Galactosamine co-treated with Lipopolysaccharides] results in decreased activity of CAT protein] (PMID 22154906)
- Plant Extracts inhibits the reaction [[Lipopolysaccharides co-treated with Galactosamine] results in decreased expression of CAT protein] (PMID 30236599)
- Silymarin inhibits the reaction [[Lipopolysaccharides co-treated with Galactosamine] results in decreased expression of CAT protein] (PMID 35691465)
- zinc protoporphyrin inhibits the reaction [8-oxoberberine inhibits the reaction [[Lipopolysaccharides co-treated with Galactosamine] results in decreased expression of CAT protein]] (PMID 35691465)
- 1-hydroxyalantolactone inhibits the reaction [[TNF protein co-treated with Galactosamine] results in increased expression of CCL2 mRNA] (PMID 25200604)
- 8-oxoberberine inhibits the reaction [[Lipopolysaccharides co-treated with Galactosamine] results in increased expression of CCL2 protein] (PMID 35691465)
- Berberine inhibits the reaction [[Lipopolysaccharides co-treated with Galactosamine] results in increased expression of CCL2 protein] (PMID 35691465)
- [Galactosamine co-treated with lipopolysaccharide, E coli O55-B5] results in increased expression of CCL2 mRNA (PMID 28887131)
- [Galactosamine co-treated with Lipopolysaccharides] results in increased expression of CCL2 mRNA (PMID 21146893)
- [Galactosamine co-treated with Lipopolysaccharides] results in increased secretion of CCL2 protein (PMID 21146893)
- Hemin inhibits the reaction [[Lipopolysaccharides co-treated with Galactosamine] results in increased expression of CCL2 protein] (PMID 35691465)
- [Lipopolysaccharides co-treated with Galactosamine] results in increased expression of CCL2 protein (PMID 35691465)
- ONO 1301 inhibits the reaction [[Galactosamine co-treated with lipopolysaccharide, E coli O55-B5] results in increased expression of CCL2 mRNA] (PMID 28887131)
- Silymarin inhibits the reaction [[Lipopolysaccharides co-treated with Galactosamine] results in increased expression of CCL2 protein] (PMID 35691465)
- [TNF protein co-treated with Galactosamine] results in increased expression of CCL2 mRNA (PMID 25200604)
- Ursodeoxycholic Acid analog inhibits the reaction [[Galactosamine co-treated with Lipopolysaccharides] results in increased expression of CCL2 mRNA] (PMID 21146893)
- Ursodeoxycholic Acid analog inhibits the reaction [[Galactosamine co-treated with Lipopolysaccharides] results in increased secretion of CCL2 protein] (PMID 21146893)
- zinc protoporphyrin inhibits the reaction [8-oxoberberine inhibits the reaction [[Lipopolysaccharides co-treated with Galactosamine] results in increased expression of CCL2 protein]] (PMID 35691465)
- [Galactosamine co-treated with Lipopolysaccharides] results in increased expression of CCL5 mRNA (PMID 21146893)
- [Galactosamine co-treated with Lipopolysaccharides] results in increased secretion of CCL5 protein (PMID 21146893)
- Ursodeoxycholic Acid analog inhibits the reaction [[Galactosamine co-treated with Lipopolysaccharides] results in increased expression of CCL5 mRNA] (PMID 21146893)
- Ursodeoxycholic Acid analog inhibits the reaction [[Galactosamine co-treated with Lipopolysaccharides] results in increased secretion of CCL5 protein] (PMID 21146893)
- [Galactosamine co-treated with Lipopolysaccharides] results in decreased expression of CEBPA protein (PMID 22107987)
- Indomethacin promotes the reaction [[Galactosamine co-treated with Lipopolysaccharides] results in decreased expression of CEBPA protein] (PMID 22107987)
- nimesulide promotes the reaction [[Galactosamine co-treated with Lipopolysaccharides] results in decreased expression of CEBPA protein] (PMID 22107987)
- baicalein inhibits the reaction [[Galactosamine co-treated with Lipopolysaccharides] results in decreased expression of CFLAR protein] (PMID 20850421)
- [Galactosamine co-treated with Lipopolysaccharides] results in decreased expression of CFLAR protein (PMID 20850421)
- Silymarin inhibits the reaction [[Galactosamine co-treated with Lipopolysaccharides] results in decreased expression of CFLAR protein] (PMID 20850421)
- [Galactosamine co-treated with Endotoxins] results in increased expression of CXCL1 mRNA (PMID 15576625)
- [Galactosamine co-treated with Endotoxins] results in increased expression of CXCL1 protein (PMID 15576625)
- [Galactosamine co-treated with Endotoxins] results in increased expression of CXCL2 mRNA (PMID 15576625)
- [Galactosamine co-treated with Endotoxins] results in increased expression of CXCL2 protein (PMID 15576625)
- [Galactosamine co-treated with lipopolysaccharide, E coli O55-B5] results in increased expression of CYBA protein (PMID 28887131)
- ONO 1301 inhibits the reaction [[Galactosamine co-treated with lipopolysaccharide, E coli O55-B5] results in increased expression of CYBA protein] (PMID 28887131)
- baicalein inhibits the reaction [[Lipopolysaccharides co-treated with Galactosamine] affects the localization of CYCS protein] (PMID 20850421)
- [Galactosamine co-treated with Lipopolysaccharides] results in increased localization of CYCS protein (PMID 20558151)
- gentiopicroside inhibits the reaction [[Galactosamine co-treated with Lipopolysaccharides] results in increased localization of CYCS protein] (PMID 20558151)
- [Lipopolysaccharides co-treated with Galactosamine] affects the localization of CYCS protein (PMID 20850421)
- 8-oxoberberine promotes the reaction [[Lipopolysaccharides co-treated with Galactosamine] results in increased expression of GCLC mRNA] (PMID 35691465)
- [Lipopolysaccharides co-treated with Galactosamine] results in increased expression of GCLC mRNA (PMID 35691465)
- Silymarin promotes the reaction [[Lipopolysaccharides co-treated with Galactosamine] results in increased expression of GCLC mRNA] (PMID 35691465)
- 8-oxoberberine promotes the reaction [[Lipopolysaccharides co-treated with Galactosamine] results in increased expression of GCLM mRNA] (PMID 35691465)
- [Galactosamine co-treated with lipopolysaccharide, E coli O55-B5] results in increased expression of GCLM mRNA (PMID 28887131)
- [Lipopolysaccharides co-treated with Galactosamine] results in increased expression of GCLM mRNA (PMID 35691465)
- Silymarin promotes the reaction [[Lipopolysaccharides co-treated with Galactosamine] results in increased expression of GCLM mRNA] (PMID 35691465)
- 2-(4-morpholinyl)-8-phenyl-4H-1-benzopyran-4-one affects the reaction [GDF11 protein affects the reaction [[lipopolysaccharide, E coli O55-B5 co-treated with Galactosamine] results in increased expression of GPT protein]] (PMID 37934488)
- 2-(4-morpholinyl)-8-phenyl-4H-1-benzopyran-4-one affects the reaction [GDF11 protein affects the reaction [[lipopolysaccharide, E coli O55-B5 co-treated with Galactosamine] results in increased phosphorylation of MTOR protein]] (PMID 37934488)
- 2-(4-morpholinyl)-8-phenyl-4H-1-benzopyran-4-one affects the reaction [GDF11 protein affects the reaction [[lipopolysaccharide, E coli O55-B5 co-treated with Galactosamine] results in increased phosphorylation of PIK3R1 protein]] (PMID 37934488)
- GDF11 protein affects the reaction [[lipopolysaccharide, E coli O55-B5 co-treated with Galactosamine] results in increased expression of GPT protein] (PMID 37934488)
- GDF11 protein affects the reaction [[lipopolysaccharide, E coli O55-B5 co-treated with Galactosamine] results in increased phosphorylation of MTOR protein] (PMID 37934488)
- GDF11 protein affects the reaction [[lipopolysaccharide, E coli O55-B5 co-treated with Galactosamine] results in increased phosphorylation of PIK3R1 protein] (PMID 37934488)
- [lipopolysaccharide, E coli O55-B5 co-treated with Galactosamine] results in increased expression of GDF11 protein (PMID 37934488)
- (2-(4-(4-isopropoxybenzyl)-phenylamino) imidazoline) inhibits the reaction [beraprost inhibits the reaction [[Galactosamine co-treated with lipopolysaccharide, E coli O55-B5] results in increased expression of GPT protein]] (PMID 28887131)
- (2-(4-(4-isopropoxybenzyl)-phenylamino) imidazoline) inhibits the reaction [ONO 1301 inhibits the reaction [[Galactosamine co-treated with lipopolysaccharide, E coli O55-B5] results in increased expression of GPT protein]] (PMID 28887131)
- 3-Hydroxybutyric Acid promotes the reaction [[lipopolysaccharide, E coli O55-B5 co-treated with Galactosamine] results in increased expression of GPT protein] (PMID 31332890)
- 6-methyl-2-(phenylethynyl)pyridine inhibits the reaction [[Lipopolysaccharides co-treated with Galactosamine] results in increased activity of GPT protein] (PMID 19153979)
- Acetylcysteine inhibits the reaction [[Galactosamine co-treated with lipopolysaccharide, E coli O55-B5] results in increased expression of GPT protein] (PMID 28887131)
- beraprost inhibits the reaction [[Galactosamine co-treated with lipopolysaccharide, E coli O55-B5] results in increased expression of GPT protein] (PMID 28887131)
- Dextromethorphan inhibits the reaction [[lipopolysaccharide, Escherichia coli O111 B4 co-treated with Galactosamine] results in increased activity of GPT protein] (PMID 30822415)
- [Galactosamine co-treated with lipopolysaccharide, E coli O55-B5] results in increased expression of GPT protein (PMID 28887131)
- [lipopolysaccharide, E coli O55-B5 co-treated with Galactosamine] results in increased activity of GPT protein (PMID 24830863)
- [lipopolysaccharide, E coli O55-B5 co-treated with Galactosamine] results in increased expression of GPT protein (PMID 31332890, 37934488)
- [lipopolysaccharide, Escherichia coli O111 B4 co-treated with Galactosamine] results in increased activity of GPT protein (PMID 30822415)
- [Lipopolysaccharides co-treated with Galactosamine] results in increased activity of GPT protein (PMID 19153979, 32453893)
- [Lipopolysaccharides co-treated with Galactosamine] results in increased expression of GPT protein (PMID 30236599)
- ONO 1301 inhibits the reaction [[Galactosamine co-treated with lipopolysaccharide, E coli O55-B5] results in increased expression of GPT protein] (PMID 28887131)
- Plant Extracts inhibits the reaction [[Lipopolysaccharides co-treated with Galactosamine] results in increased expression of GPT protein] (PMID 30236599)
- Rotenone inhibits the reaction [[lipopolysaccharide, E coli O55-B5 co-treated with Galactosamine] results in increased activity of GPT protein] (PMID 24830863)
- S-allylcysteine inhibits the reaction [[Lipopolysaccharides co-treated with Galactosamine] results in increased activity of GPT protein] (PMID 32453893)
- Silymarin inhibits the reaction [[Lipopolysaccharides co-treated with Galactosamine] results in increased expression of GPT protein] (PMID 30236599)
- stattic inhibits the reaction [[Galactosamine co-treated with lipopolysaccharide, E coli O55-B5] results in increased expression of GPT protein] (PMID 28887131)
- beraprost inhibits the reaction [[Galactosamine co-treated with lipopolysaccharide, E coli O55-B5] results in increased expression of HBEGF mRNA] (PMID 28887131)
- [Galactosamine co-treated with lipopolysaccharide, E coli O55-B5] results in increased expression of HBEGF mRNA (PMID 28887131)
- ONO 1301 inhibits the reaction [[Galactosamine co-treated with lipopolysaccharide, E coli O55-B5] results in increased expression of HBEGF mRNA] (PMID 28887131)
- 8-oxoberberine promotes the reaction [[Lipopolysaccharides co-treated with Galactosamine] results in increased expression of HMOX1 mRNA] (PMID 35691465)
- 8-oxoberberine promotes the reaction [[Lipopolysaccharides co-treated with Galactosamine] results in increased expression of HMOX1 protein] (PMID 35691465)
- Galactosamine inhibits the reaction [cobaltiprotoporphyrin results in increased expression of HMOX1 mRNA] (PMID 14512878)
- Hemin promotes the reaction [[Lipopolysaccharides co-treated with Galactosamine] results in increased expression of HMOX1 mRNA] (PMID 35691465)
- Hemin promotes the reaction [[Lipopolysaccharides co-treated with Galactosamine] results in increased expression of HMOX1 protein] (PMID 35691465)
- [Lipopolysaccharides co-treated with Galactosamine] results in increased expression of HMOX1 mRNA (PMID 35691465)
- [Lipopolysaccharides co-treated with Galactosamine] results in increased expression of HMOX1 protein (PMID 35691465)
- Silymarin promotes the reaction [[Lipopolysaccharides co-treated with Galactosamine] results in increased expression of HMOX1 mRNA] (PMID 35691465)
- Silymarin promotes the reaction [[Lipopolysaccharides co-treated with Galactosamine] results in increased expression of HMOX1 protein] (PMID 35691465)
- zinc protoporphyrin inhibits the reaction [8-oxoberberine promotes the reaction [[Lipopolysaccharides co-treated with Galactosamine] results in increased expression of HMOX1 mRNA]] (PMID 35691465)
- zinc protoporphyrin inhibits the reaction [8-oxoberberine promotes the reaction [[Lipopolysaccharides co-treated with Galactosamine] results in increased expression of HMOX1 protein]] (PMID 35691465)
- 1-hydroxyalantolactone inhibits the reaction [[TNF protein co-treated with Galactosamine] results in increased expression of ICAM1 mRNA] (PMID 25200604)
- [TNF protein co-treated with Galactosamine] results in increased expression of ICAM1 mRNA (PMID 25200604)
- cobaltiprotoporphyrin inhibits the reaction [[Lipopolysaccharides co-treated with Galactosamine] results in increased expression of IFNG mRNA] (PMID 15486963)
- cobaltiprotoporphyrin inhibits the reaction [[Lipopolysaccharides co-treated with Galactosamine] results in increased expression of IFNG protein] (PMID 15486963)
- [Lipopolysaccharides co-treated with Galactosamine] results in increased expression of IFNG mRNA (PMID 15486963)
- [Lipopolysaccharides co-treated with Galactosamine] results in increased expression of IFNG protein (PMID 15486963)
- [Methylene Chloride co-treated with Biliverdine] inhibits the reaction [[Lipopolysaccharides co-treated with Galactosamine] results in increased expression of IFNG protein] (PMID 15486963)
- cobaltiprotoporphyrin inhibits the reaction [[Lipopolysaccharides co-treated with Galactosamine] results in increased expression of IL10 protein] (PMID 15486963)
- [Lipopolysaccharides co-treated with Galactosamine] results in increased expression of IL10 protein (PMID 15486963)
- [Methylene Chloride co-treated with Biliverdine] inhibits the reaction [[Lipopolysaccharides co-treated with Galactosamine] results in increased expression of IL10 protein] (PMID 15486963)
- [LEP gene mutant form results in increased susceptibility to Galactosamine] which results in increased expression of IL12B mRNA (PMID 19913045)
- [LEPR gene mutant form results in increased susceptibility to Galactosamine] which results in increased expression of IL12B mRNA (PMID 19913045)
- [LEP gene mutant form results in increased susceptibility to Galactosamine] which results in increased expression of IL18 mRNA (PMID 19913045)
- [LEP gene mutant form results in increased susceptibility to Galactosamine] which results in increased expression of IL18 protein (PMID 19913045)
- [LEPR gene mutant form results in increased susceptibility to Galactosamine] which results in increased expression of IL18 (PMID 19913045)
- [LEPR gene mutant form results in increased susceptibility to Galactosamine] which results in increased expression of IL18 mRNA (PMID 19913045)
- [LEPR gene mutant form results in increased susceptibility to Galactosamine] which results in increased expression of IL18 protein (PMID 19913045)
- Plant Preparations inhibits the reaction [Galactosamine results in increased expression of IL18 mRNA] (PMID 20102673)
- Plant Preparations inhibits the reaction [Galactosamine results in increased expression of IL18 protein] (PMID 20102673)
